MNXR196834: reaction in the MetaNetX namespace

Reaction: 4 D-glucose = D-cellotetraose + 3 H2O
Mass and charge balanced.
Compounds:
- D-glucose (MNXM1364061; chebi:4167), C6H12O6, charge 0, SMILES OC[C@H]1OC(O)[C@H](O)[C@@H](O)[C@@H]1O
- D-cellotetraose (MNXM1371942; chebi:62974), C24H42O21, charge 0, SMILES OC[C@H]1O[C@@H](O[C@H]2[C@H](O)[C@@H](O)[C@H](O[C@H]3[C@H](O)[C@@H](O)[C@H](O[C@H]4[C@H](O)[C@@H](O)C(O)O[C@@H]4CO)O[C@@H]3CO)O[C@@H]2CO)[C@H](O)[C@@H](O)[C@@H]1O
- H2O (WATER; mnx:WATER), H2O, charge 0, SMILES [H]O[H]

The same reaction in each source database:
- ModelSEED rxn46555: 3 H2O + Cellotetraose = 4 D-Glucose
